Curated chemical-gene interactions, Comparative Toxicogenomics Database
Organism: Drosophila melanogaster

Interactions in context:
- HEP mutant form inhibits the reaction [the compound results in increased phosphorylation of and results in increased activity of BSK protein] (PMID 16451733)
- MEKK1 mutant form inhibits the reaction [the compound results in increased phosphorylation of and results in increased activity of BSK protein] (PMID 16451733)

Compound: arsenite (MeSH C015001)
